PLCG2, phospholipase C, gamma 2 (phosphatidylinositol-specific) (Homo sapiens)

Lipid-related gene in the LIPID MAPS Proteome Database (LMP000965). Gene ID 5336. UniProt P16885.

Synonyms: APLAID; FCAS3; PLC-IV; PLC-gamma-2
Map Location: 16q24.1
EC Number: 3.1.4.11
Summary: The protein encoded by this gene is a transmembrane signaling enzyme that catalyzes the conversion of 1-phosphatidyl-1D-myo-inositol 4,5-bisphosphate to 1D-myo-inositol 1,4,5-trisphosphate (IP3) and diacylglycerol (DAG) using calcium as a cofactor. IP3 and DAG are second messenger molecules important for transmitting signals from growth factor receptors and immune system receptors across the cell membrane. Mutations in this gene have been found in autoinflammation, antibody deficiency, and immune dysregulation syndrome and familial cold autoinflammatory syndrome 3. [provided by RefSeq, Mar 2014]
Catalytic Activity: 1-phosphatidyl-1D-myo-inositol 4,5- bisphosphate + H(2)O = 1D-myo-inositol 1,4,5-trisphosphate + diacylglycerol.
Cofactor: Name=Ca(2+); Xref=ChEBI
Disease: Autoinflammation, antibody deficiency, and immune dysregulation PLCG2-associated (APLAID) [MIM
Disease: Familial cold autoinflammatory syndrome 3 (FCAS3) [MIM
Function: The production of the second messenger molecules diacylglycerol (DAG) and inositol 1,4,5-trisphosphate (IP3) is mediated by activated phosphatidylinositol-specific phospholipase C enzymes. It is a crucial enzyme in transmembrane signaling.
Ptm: Phosphorylated on tyrosine residues by CSF1R (By similarity). Phosphorylated on tyrosine residues by BTK and SYK; upon ligand- induced activation of a variety of growth factor receptors and immune system receptors. Phosphorylation leads to increased phospholipase activity. {ECO
Similarity: Contains 1 C2 domain. {ECO
Similarity: Contains 1 PH domain. {ECO
Similarity: Contains 1 PI-PLC X-box domain. {ECO
Similarity: Contains 1 PI-PLC Y-box domain. {ECO
Similarity: Contains 1 SH3 domain. {ECO
Similarity: Contains 2 SH2 domains. {ECO
Subunit: Interacts (via SH2 domain) with CSF1R (tyrosine phosphorylated).
KEGG pathways: Inflammatory mediator regulation of TRP channels; Platelet activation; Ras signaling pathway; Thyroid hormone signaling pathway
GO function: phosphatidylinositol phospholipase C activity (IDA); phospholipase C activity (TAS); signal transducer activity (IEA)
GO process: B cell differentiation (ISS); B cell receptor signaling pathway (ISS); blood coagulation (TAS); calcium-mediated signaling (NAS); Fc-epsilon receptor signaling pathway (TAS); Fc-gamma receptor signaling pathway involved in phagocytosis (TAS); innate immune response (TAS); inositol phosphate metabolic process (TAS); phosphatidylinositol biosynthetic process (IDA); phospholipid catabolic process (IEA); platelet activation (TAS); release of sequestered calcium ion into cytosol (IDA); small molecule metabolic process (TAS); T cell receptor signaling pathway (ISS); Wnt signaling pathway (TAS)
GO component: cytosol (TAS); extracellular vesicular exosome (IDA); plasma membrane (IDA)
Domains: 1-phosphatidylinositol 4,5-bisphosphate phosphodiesterase gamma-2; C2 domain; PLC-like phosphodiesterase, TIM beta/alpha-barrel domain; Phosphatidylinositol-4, 5-bisphosphate phosphodiesterase gamma; Phosphoinositide phospholipase C family; Phospholipase C, phosphatidylinositol-specific , X domain; Phospholipase C, phosphatidylinositol-specific, Y domain; Phospholipase C, phosphoinositol-specific, EF-hand-like; Pleckstrin homology domain; Pleckstrin homology-like domain; SH2 domain; SH3_domain